ACTN4 (Homo sapiens): relations recorded in Comparative Toxicogenomics Database
This database curates links between chemicals and genes. Its gene-to-gene pairs are inferred by rule, often only because both genes are linked to the same chemical, so the cited papers may not show a direct effect.

ACTN4 has its expression controlled by FGF2 [PMID 37664457].
ACTN4 has its state changed by ALDH2 [PMID 20043646, 25263579]; APP [PMID 17964426, 20043646]; AQP7 [PMID 11972053, 32406909]; AQP9 [PMID 11972053, 19341753, 32406909]; AS3MT [PMID 28537708, 32406909]; BGN [PMID 20043646, 35234341]; CP [PMID 12572680, 20043646]; CTSL [PMID 23968587, 32406909]; FLOT1 [PMID 22669515, 25895662]; FLOT2 [PMID 22669515, 25895662]; GSTO1 [PMID 16930657, 32406909]; OGA; OTUB1 [PMID 20043646, 35234341]; PNP [PMID 12928150, 19248796, 32406909]; SLC7A11 [PMID 20043646, 35234341]; SLCO1B1 [PMID 16479312, 32406909].
ACTN4 is affected by 17beta-estradiol [PMID 31614463]; 2-methylcholine [PMID 21179406]; 4,4'-sulfonyldiphenol [PMID 34186270]; 4-hydroxynon-2-enal; Aflatoxin B2 alpha [PMID 30157460]; Bisphenol B [PMID 34186270]; CGP 52608 [PMID 28238834]; FR900359 [PMID 37730182]; Selenium [PMID 19244175]; Vitamin E [PMID 19244175]; aflatoxin B1 [PMID 22100608, 30157460]; aristolochic acid A [PMID 33212167]; arsenite(3-) [PMID 32406909]; bisphenol A [PMID 21786754, 30816183, 30903817, 31601247, 34186270, 37567409]; butan-1-ol [PMID 29432896]; caffeine [PMID 35688186]; chloropicrin [PMID 26352163]; cobalt dichloride [PMID 19320972]; copper(II) oxide [PMID 25470785]; crocidolite asbestos [PMID 29553831]; cyclosporin A [PMID 20106945]; diuron [PMID 35967413]; doxorubicin [PMID 29803840]; enzyme inhibitor [PMID 23301498]; fulvestrant [PMID 31601247].
ACTN4 is affected by ivermectin [PMID 32959892]; quercitrin [PMID 25193878]; ribonucleotide; silicon dioxide [PMID 25895662]; simvastatin [PMID 16710349]; sodium arsenite [PMID 34032870]; sunitinib [PMID 31533062]; temozolomide [PMID 31758290]; valproic acid [PMID 29154799]; zoledronic acid [PMID 28871336].
ACTN4 is in a complex with G3BP1; RORA.